# L20_leader regulon

Organism: Clostridium tetani E88
Source: RegPrecise 3
Regulator type: RNA regulatory element
Size: 2 genes in 1 operons
Method: comparative genomics reconstruction; positions are relative to the first gene's start codon

Regulated operons:
Operon infC-rplT
  Element: AAACGTTAAGAAGAA... at -126 (score 66.4)
  infC (CTC02285): Translation initiation factor 3
  rplT (CTC02283): LSU ribosomal protein L20p

Biological process: Ribosome biogenesis
Regulator family: RF00558
Regulog: L20_leader - Clostridiaceae
